YTHDC1: innate immunity interactions
Curated in InnateDB. Organism: Homo sapiens.

- BMI1 interacts with YTHDC1 (physical association). coimmunoprecipitation, epithelial cell, prostate gland, PMID 24457600; affinity chromatography technology, PMID 24457600
- ISG15 interacts with YTHDC1 (physical association). affinity chromatography technology, PMID 16009940; unspecified method, epithelial cell, cervical cancer cell line, PMID 16009940